Scheme of the subcellular localization of enzymes in TIA pathway of Catharanthus roseus
Metabolic alteration of Catharanthus roseus cell suspension cultures overexpressing geraniol synthase in the plastids or cytosol. Mohd Zuwairi Saiman, et al. Plant Cell Tissue Organ Cult. 2018;134(1):41-53. PMC6445406, Fig. 1

Scheme of the subcellular localization of enzymes in TIA pathway of Catharanthus roseus. Dashed arrows indicate multiple steps. Open arrow represents cross-flow between plastidial MEP and cytosolic/peroxisomal mevalonate pathway. ER endoplasmatic reticulum, DMAPP dimethylallyl diphosphate, IPP isopentenyl diphosphate, IDI IPP isomerase, GPP geranyl diphosphate, GPPS GPP synthase, FPP farnesyl diphosphate, FPPS FPP synthase, GES geraniol synthase, G8O geraniol 8-oxidase, 8-HGO 8-hydroxygeraniol oxidoreductase, IS iridoid synthase, IO iridoid oxidase, 7DLGT 7-deoxyloganetic acid glucosyl transferase, 7DLH 7-deoxyloganic acid hydroxylase, LAMT loganic acid O-methyltransferase, SLS secologanin synthase, STR strictosidine synthase, SGD strictosidine β-d-glucosidase, T16H tabersonine 16-hydroxylase, OMT 16-hydoxytabersonine 16-O-methyltransferase, NMT N-methyltransferase, D4H desacetoxyvindoline 4-hydroxylase, DAT deacetylvindoline 4-O-acetyltransferase, PRX peroxidase, PRX1 peroxidase 1, TDC tryptophan decarboxylase
